A KEGG ortholog group

[Reactions catalysed]
  2 S-Adenosyl-L-methionine + Adenine in rRNA <=> 2 S-Adenosyl-L-homocysteine + N6-Dimethyladenine in rRNA (R10716)

[Functional classification]
  KEGG Orthology (KO) > Brite Hierarchies > Protein families: genetic information processing > Ribosome biogenesis
  Enzymes > 2. Transferases > 2.1  Transferring one-carbon groups > 2.1.1  Methyltransferases > 2.1.1.183  this ortholog
  Ribosome biogenesis > Eukaryotic type > Pre-40S particles > Export and cytoplasmic maturation factors

This ortholog is 18S rRNA (adenine1779-N6/adenine1780-N6)-dimethyltransferase.
KEGG ortholog K14191
Symbol: DIM1
EC: 2.1.1.183

[Genes in model organisms]
  Homo sapiens (human): DIMT1
  Mus musculus (house mouse): Dimt1
  Drosophila melanogaster (fruit fly): CG11837
  Caenorhabditis elegans (nematode): E02H1.1
  Saccharomyces cerevisiae (budding yeast): DIM1
  Arabidopsis thaliana (thale cress): DIM1A, DIM1B
  Rattus norvegicus (rat): Dimt1
  Danio rerio (zebrafish): dimt1l
  Schizosaccharomyces pombe (fission yeast): cdh1
  Oryza sativa japonica (Japanese rice): 4341079, 4343346, 4348215

[Cross-references]
  COG: COG0030
  GO: 0000179

[References]
  Lafontaine D et al. The 18S rRNA dimethylase Dim1p is required for pre-ribosomal RNA processing in yeast. Genes Dev 9:2470-81 (1995) PMID:7590228
  Lafontaine D et al. The DIM1 gene responsible for the conserved m6(2)Am6(2)A dimethylation in the 3'-terminal loop of 18 S rRNA is essential in yeast. J Mol Biol 241:492-7 (1994) PMID:8064863
